COPB1 (coatomer protein complex, subunit beta 1)
Signalling relations curated in SPIKE. Organism: Homo sapiens.

- Interacts with: RHOQ (IP) [PMID 16713569]; RGS4 (IP) [PMID 16713569]; RGS2 (IP) [PMID 16713569]; ARCN1 (IP) [PMID 16713569]; ADAM19 (IP) [PMID 16713569]; CFTR (Y2H) [PMID 17145710]; MAPK14 (IP) [PMID 16713569]; KCNK3 (IP) [PMID 16713569]; NRG3 (IP) [PMID 16713569]; GBF1 (IP) [PMID 19039328]; KDELR1 (IP) [PMID 16713569]; COPG2 (IP) [PMID 16713569]; COPG1 (IP) [PMID 16713569]; PRKCE (IP) [PMID 16713569]; TNFRSF1B (Y2H) [PMID 14743216, 17145710]; BET1 (IP) [PMID 16713569]; COPA (IP) [PMID 16713569]; BCR [PMID 15494376]; UBQLN4 (IP) [PMID 16713569]; BHLHE22 (IP) [PMID 16713569]; ARF1 (IP) [PMID 16713569]; COPB2 (IP) [PMID 16713569]; HLA-G (IP) [PMID 16713569]; PDGFRB (IP) [PMID 16713569]; TAPBP (IP) [PMID 16713569]
- Interacts with: TRIM37 (IP) [PMID 16189514, 16713569]; SNRPB (IP) [PMID 16713569]